3-Butyn-1-al + NAD+ + H2O <=> 3-Butynoate + NADH + H+
KEGG reaction R05119

## Equation
3-Butyn-1-al + NAD+ + H2O <=> 3-Butynoate + NADH + H+

## Compounds
- H2O (C00001, H2O)
- NAD+ (C00003, C21H28N7O14P2)
- NADH (C00004, C21H29N7O14P2)
- H+ (C00080, H)
- 3-Butynoate (C06144, C4H4O2)
- 3-Butyn-1-al (C06145, C4H4O)

## Substrate-product pairs
- NAD+ / NADH (RC00001)
- 3-Butynoate / 3-Butyn-1-al (RC00080)

## Pathways
- Butanoate metabolism (map00650)

## Cross-references
- RHEA: 31262
